Organism: Homo sapiens
Source: GPCRdb, functional category of intercellular communication
Parent category: receptor

Members (4):
1. OPRD1, OPRK1, OPRL1, OPRM1

Category: class a rhodopsin peptide opioid